Uncharacterized protein yaeJ (yaeJ, b0191, UniProt P40711)

Organism: Escherichia coli K-12 MG1655
EC: 3.1.1.29
Location: Cytoplasmic
General function: Translation, ribosomal structure and biogenesis

Reactions:
N-substituted aminoacyl-tRNA + Water => N-substituted amino acid + tRNA

Metabolites:
Water

Gene Ontology:
Function: binding; nucleic acid binding; RNA binding; translation factor activity, nucleic acid binding; translation release factor activity; translation termination factor activity
Process: cellular component disassembly; cellular component organization; cellular component organization or biogenesis; cellular macromolecular complex disassembly; cellular protein complex disassembly; macromolecular complex disassembly; translational termination

References:
PMID 9278503, PMID 7635807, PMID 16738553, PMID 7635808